Reaction: Hydroxylamine + Leucinamide <-> NH3 + Leucinoylhydroxamic acid (SABIO-RK)
MetaNetX Reaction: MNXR129425

Rhodococcus sp.: amidase (EC 3.5.1.4). Source: Acyl transfer activity of an amidase from Rhodococcus sp. strain R312: formation of a wide range of hydroxamic acids (PMID 9687439).
  - Hydroxylamine + Leucinamide => Leucinoylhydroxamic acid + NH3; rate law Ping Pong Bi Bi; recombinant; pH 8, 22 °C; concentration(Leucinamide) 0.1 M, concentration(Hydroxylamine) 0.5 M, Km(Hydroxylamine) 0.187 M, concentration(unknown compound) 0.00165 mg/ml, Km(Leucinamide) 0.0024 M, kcat 24 s^-1